IL1B: pathway-derived functional interactions
Reactome functional interaction network. Organism: Homo sapiens.

IL1B acts on [activation, same complex, shared input] IRAK1.
IL1B acts on [activation] IL12A, IL12B, IL12RB1, IL12RB2, JAK2, TYK2.
IL1B acts on and is acted on by [activation, expression control, same reaction] NFKB1, RELA.
IL1B acts on and is inhibited (-) by [activation, inhibition] IL4.
IL1B inhibits (-) [inhibition, same complex, shared input] IRAK4, MYD88.
IL1B inhibits (-) [inhibition] MAP3K3, SQSTM1.
IL1B is acted on by [activation, catalysis] CASP1.
IL1B is acted on by [activation] GSDMD, NFKB2.
IL1B is acted on by [catalysis] CASP8, MALT1, PYCARD.
IL1B is acted on by [expression control] ATF1, BATF, CEBPB, CEBPD, CREB1, CTCF, EGR1, EP300, MEF2A, PAX5, RAD21, REL, RXRA, SP1, SPI1, SRF, ZEB1.
IL1B is functionally linked, without direction, to [activation, inhibition, same complex, shared input] TRAF6.
IL1B is functionally linked, without direction, to [same complex, shared input] IL1R2, IL1RAP, PIK3CA, PIK3R1, TOLLIP.
IL1B is functionally linked, without direction, to [same complex] TICAM2.
IL1B is functionally linked, without direction, to [same reaction] NFKBIA.
IL1B is functionally linked, without direction, to [shared input] IRAK2.
IL1B is inhibited by (-) [inhibition, same complex, shared input] IL1R1.
IL1B is inhibited by (-) [inhibition] IL1RN, IRAK3.